MNXR134755: RXN-5184.c

Reaction: 2-oxoglutarate (MNXM1368744) + N-acetyl-L-lysine (MNXM587476) = N-acetyl-L-2-aminoadipate semialdehyde (MNXM2405) + L-glutamate (MNXM741173)
Mass and charge balanced.
EC numbers: 2.6.1.-

The same reaction in each source database:
- ModelSEED rxn04659 (RXN-5184.c): L-Glutamate + N2-Acetyl-L-aminoadipate semialdehyde = 2-Oxoglutarate + N2-Acetyl-L-lysine
- VMH ACCOALYS3: L-glutamate + N2-Acetyl-L-aminoadipate semialdehyde => 2-Oxoglutarate + N2-Acetyl-L-lysine
